One subsystem of Published model iCR744, a genome-scale metabolic model of an organism that the file does not name: 1 reaction and 1 gene.
The model file names no subsystems; reactions are grouped by the subsystem or pathway that their identifiers have in BiGG, VMH, KEGG or MetaCyc, so a group may be only a fragment of its pathway.

1. L-sorbosone dehydrogenase
   nadp + sbt6p → h + nadph + srb1p  (cytoplasm)
   Genes: Rfer_2727

Subsystem: Fructose and mannose metabolism